Candidate Homo sapiens genes, from OCR of the figure and alias matching: CGAS, TBK1, TREX1, IRF3

Caption: Aberrant dsDNA within the cytoplasm can be generated by a variety of extracellular and intracellular sources, where it activates cGAS. This leads to cGAMP production, and subsequent STING activation. STING is located in the ER membrane, but upon activation translocates through the ERGIC and Golgi. STING can then interact with TBK (facilitated by palmitoylation of STING), which results in the phosphorylation of STING. STING phosphorylation results in IRF3 recruitment and phosphorylation by TBK1. Phosphorylated IRF3 can then translocate to the nucleus and induce activation of IFN genes. A major regulator of this signaling pathway is the ER-localized nuclease TREX1, which can degrade cytosolic DNA.
Paper: Chromothripsis and telomere crisis: engines of genome instability. Sally M Dewhurst. Curr Opin Genet Dev. ;60:41-47. PMC7230029, F1
Pathway figure: Chromothripsis and telomere crisis: engines of genome instability
